Pathway figure: A model for the function of FYF and FUF1 genes in regulating flower senescence and abscission
Paper: FOREVER YOUNG FLOWER Negatively Regulates Ethylene Response DNA-Binding Factors by Activating an Ethylene-Responsive Factor to Control Arabidopsis Floral Organ Senescence and Abscission. Wei-Han Chen, et al. Plant Physiol. 2015 Aug;168(4):1666-1683. PMC4528748, F7
Candidate Homo sapiens genes, from OCR of the figure and alias matching: MECR, CACFD1, SLC31A1, BOP1

Caption: A model for the function of FYF and FUF1 genes in regulating flower senescence and abscission. In wild-type flowers, FYF negatively regulates the ethylene signaling pathway by activating (→) the expression of FUF1. In this pathway, FUF1 activates (→) an X gene, which negatively regulates (line with bar) the EDF1/2/3/4 downstream genes of the ethylene signaling pathway. EDF1/2/3/4 promotes the senescence/abscission by suppressing (line with bar) a Y gene that functions to suppress (line with bar) the senescence/abscission. The suppression of EDF1/2/3/4 before pollination results in the repression of senescence/abscission. This pathway also regulates abscission by activating (→) a Z gene that suppresses (line with bar) the expression of BOP1 and BOP2, which regulate the formation of the and the expression of genes, such as IDA/HAESA/HSL2/HWS, that regulate the initiation of abscission. The ectopic expression of FYF or FUF1 suppressed EDF1/2/3/4, BOP1/2, and IDA/HAESA/HSL2/HWS and caused the inhibition of senescence/abscission during all stages of flower development. The gradient of FYF and FUF1 activity is illustrated as the gradual reduction in the size of the gray bar during flower maturation. In contrast, the gradient of EDF1/2/3/4 activity is illustrated as the gradual increase in the size of the gray bar during flower maturation.
